Organism: Yersinia pestis (strain Pestoides F)

Member: N-acetylmuramic acid 6-phosphate etherase, gene murQ (YPDSF_2268), UniProt A4TMY1, EC 4.2.1.126
  N-acetyl-D-muramate 6-phosphate + H2O = N-acetyl-D-glucosamine 6-phosphate + (R)-lactate [RHEA:26410]
  Function: Specifically catalyzes the cleavage of the D-lactyl ether substituent of MurNAc 6-phosphate, producing GlcNAc 6-phosphate and D-lactate. Together with AnmK, is also required for the utilization of anhydro-N-acetylmuramic acid (anhMurNAc) either imported from the medium or derived from its own cell wall murein, and thus plays a role in cell wall recycling.
  Evidence for the pathway: by sequence model

Pathway: N-acetylmuramate degradation (amino-sugar metabolism) in Yersinia pestis (strain Pestoides F).
